# Respiratory nitrate reductase 2 gamma chain (narV, b1465, UniProt P0AF32)

Organism: Escherichia coli K-12 MG1655
EC: 1.7.5.1
Location: Cell inner membrane; Multi-pass membrane protein
General function: Involved in nitrate reductase activity
Specific function: This is a second nitrate reductase enzyme which can substitute for the NRA enzyme and allows E.coli to use nitrate as an electron acceptor during anaerobic growth. The gamma chain is a membrane-embedded heme-iron unit resembling cytochrome b, which transfers electrons from quinones to the beta subunit

## Pathways
Microbial metabolism in diverse environments (ec01120); Nitrogen metabolism (ec00910)

## Reactions
Nitrite + Acceptor + Water <=> Nitrate + Reduced acceptor
2 Ferricytochrome c + Nitrite + Water <=> Nitrate + 2 Ferrocytochrome c + 2 Hydrogen ion
Nitrate + cytochrome c nitrite reductase <=> Nitrite + cytochrome c nitrite reductase + Water
Selenate + 2 Hydrogen ion + 2 Electron => Selenite + Water
Nitrate + 2 Hydrogen ion + a menaquinol => Nitrite + Water + a menaquinone
2 Hydrogen ion + Menaquinol 8 + Nitrate => Water + Menaquinone 8 + Nitrite + 2 Hydrogen ion

## Metabolites
Ferricytochrome c; Ferrocytochrome c; Hydrogen ion; Menaquinol 8; Nitrate; Nitrite; Selenate; Selenite; Ubiquinol-8; Ubiquinone-8; Water

## Gene Ontology
Component: macromolecular complex; nitrate reductase complex; protein complex
Function: catalytic activity; nitrate reductase activity; oxidoreductase activity; oxidoreductase activity, acting on other nitrogenous compounds as donors
Process: metabolic process; oxidation reduction

## References
PMID 9097039, PMID 2233673, PMID 9278503, PMID 15919996, PMID 16738553